MOD1, enoyl-[acyl-carrier-protein] reductase [NADH] (Arabidopsis thaliana)

Lipid-related gene in the LIPID MAPS Proteome Database (LMP010172). Gene ID 815152. UniProt Q9SLA8.

Synonyms: ENOYL-ACP REDUCTASE; ENOYL-ACP REDUCTASE 1; ENR1; MOD1; MOSAIC DEATH 1; T6P5.19; T6P5_19
EC Number: 1.3.1.9
Summary: Encodes enoyl-ACP reductase a component of the fatty acid synthase complex. A reduced function mutation in this gene, mod1, was found in a screen for premature cell death mutants. Mutant plants have reduced lipid level and pleiotropic morphological defects, including chlorotic and abnormally shaped leaves.
Biophysicochemical Properties: Kinetic parameters: KM=288 uM for crotonyl-CoA {ECO:0000269 PubMed:18467464};
Catalytic Activity: An acyl-[acyl-carrier protein] + NAD(+) = a trans-2,3-dehydroacyl-[acyl-carrier protein] + NADH.
Disruption Phenotype: Premature cell death in several organs, chlorotic and curly leaves, semidwarfism, distorted siliques, premature senescence of primary inflorescences, reduced fertility and decrease in total lipid content. {ECO:0000269 PubMed:10715326}.
Enzyme Regulation: Inhibited by the phytotoxin cyperin and the synthetic antimicrobial compound triclosan. {ECO:0000269 PubMed:18467464}.
Function: Catalyzes the NAD-dependent reduction of a carbon-carbon double bond in an enoyl moiety that is covalently linked to an acyl carrier protein (ACP). Catalyzes the last reduction step in the de novo synthesis cycle of fatty acids. Involved in the elongation cycle of fatty acids which are used in lipid metabolism. Required for normal plant growth. {ECO:0000269 PubMed:10715326, ECO:0000269 PubMed:18467464}.
Pathway: Lipid metabolism; fatty acid biosynthesis.
Similarity: Belongs to the short-chain dehydrogenases/reductases (SDR) family. FabI subfamily. {ECO:0000305}.
Subcellular Location: Plastid, chloroplast {ECO:0000305}.
Subunit: Homotetramer. {ECO:0000250}.
Tissue Specificity: Expressed in flowers and siliques and at lower levels in roots and leaves (at protein level). {ECO:0000269 PubMed:10380806, ECO:0000269 PubMed:10715326}.
KEGG pathways: Biotin metabolism; Fatty acid biosynthesis; Fatty acid metabolism
GO function: copper ion binding (IDA); enoyl-[acyl-carrier-protein] reductase activity (IMP); enoyl-[acyl-carrier-protein] reductase (NADH) activity (IEA)
GO process: fatty acid biosynthetic process (IMP)
GO component: chloroplast (IDA); chloroplast envelope (IDA); chloroplast stroma (IDA); fatty acid synthase complex (TAS); thylakoid (IDA)
Domains: Glucose/ribitol dehydrogenase; NAD(P)-binding domain